Gap43 (MGI:MGI:95639)
GO-CAM causal activity model. Organism: Mus musculus.

Annotated activities:
- Gap43 acts causally upstream of or within cell fate commitment [PMID 15234344]
- Gap43 acts causally upstream of or within glial cell differentiation (results in acquisition of features of radial glial cell) [PMID 15234344]
- Gap43 acts causally upstream of or within axon guidance (occurs in optic nerve) [PMID 10662636]
- Gap43 acts causally upstream of or within axon guidance (occurs in diencephalon) [PMID 10662636]
- Gap43 acts causally upstream of or within axon choice point recognition (occurs in retinal ganglion cell; occurs in optic nerve) [PMID 7859286]
- Gap43 acts causally upstream of or within glial cell differentiation (results in acquisition of features of astrocyte) [PMID 15234344]
- Gap43 acts causally upstream of or within glial cell differentiation (occurs in cerebellum; results in acquisition of features of astrocyte) [PMID 15234344]
- Gap43 acts causally upstream of or within axon choice point recognition (occurs in retinal ganglion cell; occurs in optic chiasma) [PMID 7859286]
Other statements:
- Gap43 (located in axon (part of motor neuron)) [PMID 10482234]
- Gap43 (located in axon (part of motor neuron)) [PMID 10850491]
- Gap43 (located in axon (part of sensory neuron)) [PMID 10850491]
- Gap43 (located in axon) [PMID 15071120]
- Gap43 (located in cell periphery) [PMID 21752992]
- Gap43 (located in cytoplasm) [PMID 24582971]
- Gap43 (located in plasma membrane (part of neurecto-epithelial cell)) [PMID 16892058]
- Gap43 (located in postsynaptic density) [PMID 17114649]